Organism: Alteromonadales
Source: RegPrecise 3
Regulator type: Transcription factor
Regulation mode: repressor
Genomes: Alteromonadales bacterium TW-7 (9 genes); Colwellia psychrerythraea 34H (13 genes); Alteromonas macleodii 'Deep ecotype' (13 genes); Pseudoalteromonas atlantica T6c (16 genes)
Most common sites: AATTGACCTTTCGGTCAGTA, ACATATCCTTTTGGTCAGGT, AGTTAACCGATCGGTCAGGC, ACTTGACCATATGGTCAGCA, AGCTGACACTTGTGTCAACT, CTATGACCAACTGGTCAAGT

Regulated gene orthologs, most conserved first:
- xdhA (Xanthine dehydrogenase, iron-sulfur cluster and FAD-binding subunit A (1.17.1.4)): 4 of 4 genomes (ATW7_02017, CPS_4864, MADE_02515, Patl_2424)
- xdhB (Xanthine dehydrogenase, molybdenum binding subunit (EC 1.17.1.4)): 4 of 4 genomes (ATW7_02012, CPS_4865, MADE_02516, Patl_2425)
- xdhC (XdhC protein (assists in molybdopterin insertion into xanthine dehydrogenase)): 4 of 4 genomes (ATW7_02007, CPS_4866, MADE_02517, Patl_2426)
- pucL (Uricase (EC 1.7.3.3)): 4 of 4 genomes (ATW7_02002, CPS_4869, MADE_02518, Patl_2427)
- pucM (Hydroxyisourate hydrolase (EC 3.5.2.17)): 4 of 4 genomes (ATW7_01997, CPS_4870, MADE_02519, Patl_2428)
- guaD (Guanine deaminase (EC 3.5.4.3)): 4 of 4 genomes (ATW7_01992, CPS_4872, MADE_02520, Patl_2429)
- COG3748 (hypothetical protein, COG3748): 3 of 4 genomes (ATW7_01987, MADE_02521, Patl_2430)
- udk (Uridine kinase (EC 2.7.1.48)): 3 of 4 genomes (CPS_1974, MADE_00730, Patl_0533)
- nupX (Nucleoside permease): 3 of 4 genomes (CPS_1973, MADE_00729, Patl_0532)
- rutR (Transcriptional regulator RutR of pyrimidine catabolism, TetR family): 2 of 4 genomes (ATW7_02067, Patl_2423)
- COG0726 (putative polysaccharide deacetylase family protein): 2 of 4 genomes (ATW7_01982, Patl_2422)
- pbuT (Xanthine/uracil permease): 2 of 4 genomes (MADE_02510, Patl_2421)
- omp1 (putative TonB-dependent outer membrane transporter): 2 of 4 genomes (MADE_00733, Patl_0536)
- omp2 (putative TonB-dependent outer membrane transporter): 2 of 4 genomes (MADE_02502, Patl_2225)
- pbuT2 (Xanthine/uracil permease): 2 of 4 genomes (MADE_02501, Patl_2223)
- cdd (Cytidine deaminase (EC 3.5.4.5)): 1 of 4 genomes (CPS_1969)
- deoA (Thymidine phosphorylase (EC 2.4.2.4)): 1 of 4 genomes (CPS_1970)
- allB (Allantoinase (EC 3.5.2.5)): 1 of 4 genomes (CPS_4867)
- allC (Allantoicase (EC 3.5.3.4)): 1 of 4 genomes (CPS_4868)
- allA (Ureidoglycolate hydrolase (EC 3.5.3.19)): 1 of 4 genomes (CPS_4871)
- add2 (Adenosine deaminase (EC 3.5.4.4)): 1 of 4 genomes (Patl_2222)

Regulog: RutR - Alteromonadales
Biological process: Pyrimidine utilization
Effector: Uracil
Regulator family: TetR
